# HTH-type transcriptional regulator DicA (dicA, UniProt P06966)

Organism: Escherichia coli K-12

## Regulation
HTH-type transcriptional regulator DicA inhibits (-) Promoter

## Function
This protein is a repressor of division inhibition gene dicB.